One subsystem of Flahaut2013 - Genome-scale metabolic model of L.lactis (MG1363) (BioModels MODEL1310300000), a genome-scale metabolic model of Lactococcus lactis: 27 reactions and 9 genes.

1. Deoxyadenosine deaminase, EC 3.5.4.4
   Deoxyadenosine + H2O + H => Deoxyinosine + Ammonium  (cytoplasm)
   Genes: llmg_0299

2. purine nucleoside phosphorylase Deoxyinosine, EC 2.4.2.1, 2.4.2.4
   Deoxyinosine + Phosphate <=> 2 Deoxy D ribose 1 phosphate + Hypoxanthine  (cytoplasm)
   Genes: llmg_1599

3. purine nucleoside phosphatase deoxyuridine, EC 2.4.2.1, 2.4.2.2, 2.4.2.3
   Deoxyuridine + Phosphate <=> 2 Deoxy D ribose 1 phosphate + Uracil  (cytoplasm)
   Genes: llmg_1720

4. purine nucleoside phosphorylase Deoxyadenosine, EC 2.4.2.1
   Deoxyadenosine + Phosphate <=> 2 Deoxy D ribose 1 phosphate + Adenine  (cytoplasm)
   Genes: llmg_1599

5. purine nucleoside phosphorylase Deoxyguanosine, EC 2.4.2.1, 2.4.2.4
   Deoxyguanosine + Phosphate <=> 2 Deoxy D ribose 1 phosphate + Guanine  (cytoplasm)
   Genes: llmg_1599

6. purine nucleoside phosphorylase Guanosine, EC 2.4.2.1, 2.4.2.15
   Guanosine + Phosphate <=> Guanine + alpha D Ribose 1 phosphate  (cytoplasm)
   Genes: llmg_1599

7. purine nucleoside phosphorylase Adenosine, EC 2.4.2.1
   Adenosine + Phosphate <=> Adenine + alpha D Ribose 1 phosphate  (cytoplasm)
   Genes: llmg_1599

8. purine nucleoside phosphorylase Inosine, EC 2.4.2.1, 2.4.2.15
   Inosine + Phosphate <=> Hypoxanthine + alpha D Ribose 1 phosphate  (cytoplasm)
   Genes: llmg_1599

9. purine nucleoside phosphorylase Xanthosine, EC 2.4.2.-, 2.4.2.1
   Phosphate + Xanthosine <=> alpha D Ribose 1 phosphate + Xanthine  (cytoplasm)
   Genes: llmg_1599

10. deoxyuridine kinase ATPDeoxyuridine, EC 2.7.1.145, 2.7.1.21
   ATP + Deoxyuridine => ADP + dUMP + H  (cytoplasm)
   Genes: llmg_0555

11. nucleoside diphosphate kinase ATPGDP, EC 2.7.4.6
   ATP + GDP <=> ADP + GTP  (cytoplasm)
   Genes: llmg_1119

12. nucleoside diphosphate kinase ATPUDP, EC 2.7.4.6
   ATP + UDP <=> ADP + UTP  (cytoplasm)

13. ribonucleoside triphosphate reductase UTP, EC 1.17.4.2
   Reduced_thioredoxin + UTP => dUTP + H2O + Oxidized_thioredoxin  (cytoplasm)
   Genes: llmg_1542 or llmg_0281

14. nucleoside diphosphate kinase ATPdUDP, EC 2.7.4.6
   ATP + dUDP <=> ADP + dUTP  (cytoplasm)

15. nucleoside diphosphate kinase ATPCDP, EC 2.7.4.6
   ATP + CDP <=> ADP + CTP  (cytoplasm)
   Genes: llmg_1119

16. ribonucleoside triphosphate reductase CTP, EC 1.17.4.2
   CTP + Reduced_thioredoxin => dCTP + H2O + Oxidized_thioredoxin  (cytoplasm)
   Genes: llmg_1542 or llmg_0281

17. nucleoside diphosphate kinase ATPdCDP, EC 2.7.4.6
   ATP + dCDP <=> ADP + dCTP  (cytoplasm)

18. nucleoside diphosphate kinase ATPdTDP, EC 2.7.4.6
   ATP + dTDP <=> ADP + dTTP  (cytoplasm)

19. ribonucleoside diphosphate reductase ADP, EC 1.17.4.1
   ADP + Reduced_thioredoxin => dADP + H2O + Oxidized_thioredoxin  (cytoplasm)
   Genes: llmg_1543 and llmg_1544

20. nucleoside diphosphate kinase ATPdADP, EC 2.7.4.6
   ATP + dADP <=> ADP + dATP  (cytoplasm)

21. ribonucleoside diphosphate reductase GDP, EC 1.17.4.1
   GDP + Reduced_thioredoxin => dGDP + H2O + Oxidized_thioredoxin  (cytoplasm)
   Genes: llmg_1543 and llmg_1544

22. nucleoside diphosphate kinase ATPdGDP, EC 2.7.4.6
   ATP + dGDP <=> ADP + dGTP  (cytoplasm)

23. ribonucleoside diphosphate reductase CDP, EC 1.17.4.1
   CDP + Reduced_thioredoxin => dCDP + H2O + Oxidized_thioredoxin  (cytoplasm)
   Genes: llmg_1543 and llmg_1544

24. ribonucleoside diphosphate reductase UDP, EC 1.17.4.1
   Reduced_thioredoxin + UDP => dUDP + H2O + Oxidized_thioredoxin  (cytoplasm)
   Genes: llmg_1543 and llmg_1544

25. ribonucleoside triphosphate reductase ATP, EC 1.17.4.2
   ATP + Reduced_thioredoxin => dATP + H2O + Oxidized_thioredoxin  (cytoplasm)
   Genes: llmg_1542 or llmg_0281

26. ribonucleoside triphosphate reductase GTP, EC 1.17.4.2
   GTP + Reduced_thioredoxin => dGTP + H2O + Oxidized_thioredoxin  (cytoplasm)
   Genes: llmg_1542 or llmg_0281

27. thymidine kinase ATPthymidine, EC 2.7.1.145, 2.7.1.21
   ATP + Thymidine => ADP + dTMP + H  (cytoplasm)
   Genes: llmg_0555

Genes: llmg_0299, llmg_0555, llmg_1720, llmg_1119, llmg_1599, llmg_1543, llmg_1544, llmg_1542, llmg_0281

Subsystem: Nucleotide Salvage Pathways